Relations of Homo sapiens WASH3P in Comparative Toxicogenomics Database, through Pathway Commons

WASH3P is affected by 2-methylcholine [PMID 21179406]; N,N-diethyl-m-toluamide [PMID 28991164]; aristolochic acid A [PMID 33212167]; coumestrol [PMID 19167446]; ethyl methanesulfonate [PMID 23649840]; fipronil [PMID 28991164]; formaldehyde [PMID 23649840]; methyl methanesulfonate [PMID 23649840]; sunitinib [PMID 31533062]; valproic acid [PMID 23179753].